Scilla glycoside
KEGG drug group DG01741

## Class
Cardiovascular agent
DG01703  Cardiotonic
DG01698  Cardiac glycoside

## Members
D01379  Proscillaridin (JAN/USAN/INN)
